# hsa-miR-221-3p

Organism: Mus musculus
Source: miRTarBase
Content: experimentally tested microRNA to target interactions; genes are those of the organism named

Repressed targets with strong evidence (1):
- Lep (leptin): ELISA, Luciferase reporter assay, qRT-PCR; PMID 33832988
